2-(4-hydroxyphenyl)-3-phenylpent-2-enoic acid (4-(2-dimethylaminoethoxy)phenyl)amide
Homo sapiens, Comparative Toxicogenomics Database, MeSH C553231

2-(4-hydroxyphenyl)-3-phenylpent-2-enoic acid (4-(2-dimethylaminoethoxy)phenyl)amide results in increased phosphorylation of protein:
- AKT1, MAPK1, MAPK3, NR5A1 (PMID 19549922)

2-(4-hydroxyphenyl)-3-phenylpent-2-enoic acid (4-(2-dimethylaminoethoxy)phenyl)amide results in increased activity of protein:
- GPER1, NR5A1 (PMID 19549922)

2-(4-hydroxyphenyl)-3-phenylpent-2-enoic acid (4-(2-dimethylaminoethoxy)phenyl)amide results in increased expression of mRNA:
- CYP19A1 (PMID 19549922)

Effects on cell and tissue processes:
- 2-(4-hydroxyphenyl)-3-phenylpent-2-enoic acid (4-(2-dimethylaminoethoxy)phenyl)amide results in increased cell population proliferation, in Endometrium, Cell Line, Tumor (PMID 19549922)
